Pathway: peptidyl-diphthamide biosynthesis
Organism: Pyrococcus abyssi (strain GE5 / Orsay)

Class: Protein modification

Member: Diphthine synthase, gene dphB (PYRAB13240), UniProt Q9UZ31, EC 2.1.1.98
  2-[(3S)-amino-3-carboxypropyl]-L-histidyl-[translation elongation factor 2] + 3 S-adenosyl-L-methionine = diphthine-[translation elongation factor 2] + 3 S-adenosyl-L-homocysteine + 3 H(+) [RHEA:36415]
  Function: S-adenosyl-L-methionine-dependent methyltransferase that catalyzes the trimethylation of the amino group of the modified target histidine residue in translation elongation factor 2 (EF-2), to form an intermediate called diphthine. The three successive methylation reactions represent the second step of diphthamide biosynthesis.
  Evidence for the pathway: by sequence model
